MNXR122483: chlorophyllide a reductase

Reaction: 2 a reduced ferredoxin [iron-sulfur] cluster + H(+) + ATP + 3-devinyl-3-(1-hydroxyethyl)chlorophyllide a + H2O = 2 an oxidized ferredoxin [iron-sulfur] cluster + ADP + 3-deacetyl-3-(1-hydroxyethyl)bacteriochlorophyllide a + phosphate
Mass and charge balanced.
Compounds:
- a reduced ferredoxin [iron-sulfur] cluster (MNXM169; metacycM:Reduced-ferredoxins), Fe2S2*8, charge 1, SMILES [*][*][Fe+2]1([*][*])[S-2][Fe+3]([*][*])([*][*])[S-2]1
- H(+) (MNXM1; mnx:PROTON), H, charge 1, SMILES [H+]
- ATP (MNXM3; chebi:30616), C10H12N5O13P3, charge -4, SMILES NC1=NC=NC2=C1N=CN2[C@@H]1O[C@H](COP(=O)([O-])OP(=O)([O-])OP(=O)([O-])[O-])[C@@H](O)[C@H]1O
- 3-devinyl-3-(1-hydroxyethyl)chlorophyllide a (MNXM739421; metacycM:CPD-9064), C35H34MgN4O6, charge -2, SMILES CCC1=C(C)C2=CC3=C(C(C)O)C(C)=C4C=C5[C@@H](C)[C@H](CCC(=O)[O-])C6=N5~[Mg]5(N43)N3C(=CC1=N2~5)C(C)=C1C(=O)[C-](C(=O)OC)C6=C13
- H2O (WATER; mnx:WATER), H2O, charge 0, SMILES [H]O[H]
- an oxidized ferredoxin [iron-sulfur] cluster (MNXM178; metacycM:Oxidized-ferredoxins), Fe2S2*8, charge 2, SMILES [*][*][Fe+3]1([*][*])[S-2][Fe+3]([*][*])([*][*])[S-2]1
- ADP (MNXM40333; chebi:456216), C10H12N5O10P2, charge -3, SMILES NC1=NC=NC2=C1N=CN2[C@@H]1O[C@H](COP(=O)([O-])OP(=O)([O-])[O-])[C@@H](O)[C@H]1O
- 3-deacetyl-3-(1-hydroxyethyl)bacteriochlorophyllide a (MNXM740377; metacycM:CPD-9065), C35H36MgN4O6, charge -2, SMILES CC[C@H]1C2=N3C(=CC4=C(C(C)O)C(C)=C5C=C6[C@@H](C)[C@H](CCC(=O)[O-])C7=N6~[Mg]~3(N54)N3C(=C2)C(C)=C2C(=O)[C-](C(=O)OC)C7=C23)[C@@H]1C
- phosphate (MNXM9; chebi:43474), HO4P, charge -2, SMILES [H]OP(=O)([O-])[O-]
EC numbers: 1.3.7.15 (chlorophyllide a reductase)

The same reaction in each source database:
- MetaCyc RXN-8786: 3-deacetyl-3-(1-hydroxyethyl)bacteriochlorophyllide a + ADP + 2 an oxidized ferredoxin [iron-sulfur] cluster + phosphate <= 3-devinyl-3-(1-hydroxyethyl)chlorophyllide a + ATP + 2 a reduced ferredoxin [iron-sulfur] cluster + H2O + H+
